Text mining of the figure suggests these Homo sapiens genes: TAM, RIPK3, CCL18

Caption: Macrophage and bone remodeling related diseases. Arrow represents “stimulatory modification;” the gray triangle means “enlarged display.” Osteoporosis is an age-related bone disease to some extent. The release and accumulation of proinflammatory cytokines can active osteoclasts and thus greatly accelerate the process of osteoporosis; The patients of osteoarthritis have a vital inducer that is tissue damage which can release various cytokines, leading to the imbalance between M1 and M2 macrophages. Usually, the quantity of M1 prevails, leading to the aggravation of OA; Caspase-8/RIPK3 signaling pathway and HIF1-α have been found to play a role in regulating macrophages, through CD206 and glycolysis, respectively. Besides, macrophages can secret IL-26, an inducer of Th17 cells which can cause autoimmune tissue damage; Osteosarcoma always occurs in the metaphyseal region of the long bone and the growth and metastasis of tumor cells have a closely relationship with IL-34 and CCL18. Moreover, tumor cell-derived IL-34 stimulates the angiogenesis of TAM. Cancer-related thrombosis could be made by the interaction of clec-2-podoplanin and the ectopic expression of podoplanin in patient's macrophages is the inducer, leading to the severe complications.
Paper: Communications Between Bone Marrow Macrophages and Bone Cells in Bone Remodeling. Kaixuan Chen, et al. Front Cell Dev Biol. 2020;8:598263. PMC7783313, F5
Pathway figure: Macrophage and bone remodeling related diseases
